# 1'-Carboxy-chondrochloren A
KEGG compound C22941

Reactions
- 1'-Carboxy-chondrochloren A + FAD <=> Chondrochloren A + CO2 + FADH2 (R13351, EC 4.1.1.129)
